Lonp2 (MGI:MGI:1914137)
Organism: Mus musculus
Type: Gene Ontology causal activity model

Annotated activities:
- Lonp2 has protein binding; input Hesx1 [PMID 17931718]
Other statements:
- Lonp2 (located in cytoplasm) [PMID 17931718]
- Lonp2 (located in nucleus) [PMID 17931718]